ZNF85 (Homo sapiens): relations recorded in Comparative Toxicogenomics Database
Gene-to-gene relations here were derived automatically, often by joining two papers through a shared chemical. They need not mean that one gene acts on the other.

ZNF85 has its expression controlled by INS [PMID 28628672].
ZNF85 is affected by (-)-epigallocatechin 3-gallate [PMID 22079256]; 3-isobutyl-1-methyl-7H-xanthine [PMID 28628672]; 4,4'-sulfonyldiphenol [PMID 28628672]; Lactic Acid [PMID 30851411]; N-methyl-4-phenylpyridinium [PMID 24810058]; Resveratrol [PMID 23557933]; Selenium [PMID 19244175]; Vitamin E [PMID 19244175]; benzo[a]pyrene [PMID 27901495]; bisphenol A [PMID 29275510]; bisphenol F [PMID 28628672]; cadmium dichloride [PMID 26472689]; copper(II) sulfate [PMID 19549813]; dexamethasone [PMID 28628672]; formaldehyde [PMID 20655997]; indometacin [PMID 28628672]; lead(0) [PMID 28903495]; leflunomide [PMID 28988120]; methyl methanesulfonate [PMID 23649840]; potassium chromate [PMID 22079256]; sunitinib [PMID 31533062]; valproic acid [PMID 23179753, 25979313, 28001369].